3',8'-isoLD1
KEGG glycan G01145
Also called: (Gal)2 (Glc)1 (GlcNAc)1 (Neu5Ac)2 (Cer)1

Properties:
- Mass: 1272.1 (Cer)
- Composition: (Gal)2 (Glc)1 (GlcNAc)1 (Neu5Ac)2 (Cer)1

Cross-references:
- CCSD
- GlyTouCan: G96709CX
- JCGGDB: JCGG-STR024611
- LipidBank: GSG1116
